MNXR164993: aldehyde dehydrogenase (NAD(+))

Reaction: NADH (MNXM10) + (R)-2-hydroxyhexadecanoate (MNXM1364280) + 2 H(+) (MNXM1) = (2R)-hydroxyhexadecanal (MNXM35167) + NAD(+) (MNXM8) + H2O (WATER)
Mass and charge balanced.
Compounds:
- NADH (MNXM10; chebi:57945), C21H27N7O14P2, charge -2, SMILES NC(=O)C1=CN([C@@H]2O[C@H](COP(=O)([O-])OP(=O)([O-])OC[C@H]3O[C@@H](N4C=NC5=C4N=CN=C5N)[C@H](O)[C@@H]3O)[C@@H](O)[C@H]2O)C=CC1
- (R)-2-hydroxyhexadecanoate (MNXM1364280; chebi:75927), C16H31O3, charge -1, SMILES CCCCCCCCCCCCCC[C@@H](O)C(=O)[O-]
- H(+) (MNXM1; mnx:PROTON), H, charge 1, SMILES [H+]
- (2R)-hydroxyhexadecanal (MNXM35167; chebi:138635), C16H32O2, charge 0, SMILES CCCCCCCCCCCCCC[C@@H](O)C=O
- NAD(+) (MNXM8; chebi:57540), C21H26N7O14P2, charge -1, SMILES NC(=O)C1=CC=C[N+]([C@@H]2O[C@H](COP(=O)([O-])OP(=O)([O-])OC[C@H]3O[C@@H](N4C=NC5=C4N=CN=C5N)[C@H](O)[C@@H]3O)[C@@H](O)[C@H]2O)=C1
- H2O (WATER; mnx:WATER), H2O, charge 0, SMILES [H]O[H]
EC numbers: 1.2.1.3 (aldehyde dehydrogenase (NAD(+)))

The same reaction in each source database:
- MetaCyc RXN-20649: (R)-2-hydroxyhexadecanal + NAD+ + H2O => (R)-2-hydroxyhexadecanoate + NADH + 2 H+
